Class: enzyme

Ligands:
- Approved drug: tiludronic acid (inhibitor, inhibition; pIC50 5.1; human; PMID 24071448)
- (R)-ND-336 (inhibitor, inhibition; pKi 6.9; human; PMID 30212201)
- ARP100 (inhibitor, inhibition, selective; human; PMID 16483784)
- AZD6605 (inhibitor, inhibition; pIC50 8.5; human)
- CGS-27023A (inhibitor, inhibition; pIC50 7.6; human; PMID 21514700)
- SB-3CT (inhibitor, inhibition, selective; pKi 7.9; human)
- TP0556351 (inhibitor, inhibition, selective; pIC50 9.7; human; PMID 35687819)
- ilomastat (inhibitor, inhibition, non-selective; pIC50 9.7; human; PMID 35687819)
- ilomastat (inhibitor, inhibition; pIC50 8.1; human; PMID 14684295)
- marimastat (inhibitor, inhibition, non-selective; pIC50 8.2; human; PMID 9364582)
- tanomastat (inhibitor, inhibition; pKi 8.0; human; PMID 16680577)

Target: MMP2
Family: M10: Matrix metallopeptidase
Genes: human MMP2; mouse Mmp2; rat Mmp2